Pathway figure: Innate immune escape by Dengue and West Nile viruses
Paper: Innate immune escape by Dengue and West Nile viruses. Michaela U Gack, et al. Curr Opin Virol. ;20:119-128. PMC5578430, F1
Possible Homo sapiens genes, matched automatically to the figure's text: CTD, CGAS, TRIM25, MAVS, TBK1, IRF3, IRF5, IRF7

Caption: Upon viral infection, RIG-I and MDA5 recognize cytoplasmic viral RNA species: short dsRNA containing a 5′ tri- or di-phosphate moiety by RIG-I and long dsRNA structures by MDA5. The RNA ligands recognized by RIG-I and MDA5 during DENV and WNV infection remain unknown. Upon RNA binding, RIG-I and MDA5 multimerize and translocate from the cytoplasm to the outer membrane of mitochondria to bind to the adaptor protein MAVS. For RIG-I multimerization and translocation, K63-linked polyubiquitination of RIG-I induced by the E3 ligase TRIM25 and binding to the mitochondrial-targeting chaperone protein 14-3-3ε are critical. The cGAS-STING pathway also restricts DENV and WNV infection. Upon binding to dsDNA–viral DNA in the case of DNA virus infection, or likely host-derived DNA (e.g., mitochondrial DNA) associated with DENV or WNV infection–cGAS produces the second messenger cGAMP (cyclic GMP-AMP), which binds to and activates STING, a critical adaptor protein localized at the ER.Following their activation, MAVS and STING multimerize and assemble a large ‘signalosome’ complex, comprised of RIP1, TRAF family members, and other signaling proteins (not illustrated), ultimately inducing the activation of TBK1, IKKε, and the IKKα/β/γ complex. TBK1/IKKε phosphorylate the transcription factors IRF3, IRF5, and IRF7, whereas the IKKα/β/γ complex activates NF-κB. IRF3/5/7 and NF-κB together with AP1 (not illustrated) induce the transcriptional activation of type I and III IFNs, and other proinflammatory cytokines and chemokines to establish an antiviral state.DENV and WNV inhibit the RIG-I-MAVS and cGAS-STING signaling pathways through several mechanisms. The NS3 protein of DENV and WNV competes with RIG-I for 14-3-3ε binding, thereby preventing RIG-I translocation from the cytosol to mitochondrion-localized MAVS. NS3 encodes a phosphomimetic motif that resembles a conventional phosphorylation motif found in cellular 14-3-3-binding partners to interact with 14-3-3ε. Furthermore, the sfRNA of an epidemic DENV strain binds to TRIM25, blocking its deubiquitination and stabilization by USP15 (not illustrated). To dampen cGAS-STING signaling, the DENV NS2B/3 protease cleaves STING. Furthermore, WNV and DENV block common signaling molecules downstream of innate sensors. The WNV E protein inhibits activation of RIP1, whereas DENV NS2B/3 interferes with IKKε activity. The NS2A, NS4A, and NS4B proteins of DENV, and the NS4B protein of WNV, block the autophosphorylation-dependent activation of TBK1. Finally, DENV and WNV use the 2′-O-methyltransferase (MTase) activity of their NS5 proteins to generate type 1 cap structures in their mRNAs, thereby preventing translational inhibition by IFIT family proteins. Solid arrows indicate direct effects or well-established signaling events. Dashed arrows indicate signaling events that are either indirect or that have not yet been completely established. CARD, caspase activation and recruitment domain; CTD, C-terminal domain; DENV, dengue virus; K63-Ub, Lys63-linked ubiquitination; MTase, 2′-O-methyltransferase; P, phosphorylation; WNV, West Nile virus; sfRNA, subgenomic flavivirus RNA.
